hygromycin-B 7''-O-kinase
EC 2.7.1.119
Class: Transferases > Transferring phosphorus-containing groups > Phosphotransferases with an alcohol group as acceptor
Systematic name: ATP:hygromycin-B 7''-O-phosphotransferase
Also called: hygromycin B phosphotransferase; hygromycin-B kinase (ambiguous)

Reaction:
  ATP + hygromycin B = ADP + 7''-O-phosphohygromycin B

Reactions in KEGG:
  ATP + Hygromycin B <=> ADP + 7''-O-Phosphohygromycin (R03770)

Substrates:
  ATP; hygromycin B

Products:
  ADP; 7''-O-phosphohygromycin B

Comment:
  Phosphorylates the antibiotics hygromycin B, 1-N-hygromycin B and destomycin, but not hygromycin B2, at the 7''-hydroxy group in the destomic acid ring.

Orthologs:
  hygromycin-B 7''-O-kinase (hyg, K17880)

History:
  EC 2.7.1.119 created 1989, modified 2009, modified 2011

References:
  Zalacain M et al. Purification and characterization of a hygromycin B phosphotransferase from Streptomyces hygroscopicus. Eur J Biochem 162:419-22 (1987) PMID:3026811
